Pathway: adenosylcobalamin biosynthesis
Organism: Burkholderia orbicola (strain MC0-3)

Class: Cofactor biosynthesis

Sub-pathway: cob(II)yrinate a,c-diamide from sirohydrochlorin (anaerobic route)
Step 6 of 10: Cobalt-precorrin-5B C(1)-methyltransferase, gene cbiD (Bcenmc03_1649), UniProt B1K168, EC 2.1.1.195
  Co-precorrin-5B + S-adenosyl-L-methionine = Co-precorrin-6A + S-adenosyl-L-homocysteine [RHEA:26285]
  Evidence for the pathway: by sequence model
